Compound: Oligonucleotide
KEGG compound C00929

[Properties]
Formula: C10H17O8PR2(C5H8O5PR)n

[Cross-references]
PubChem: 4182
